Reaction: 2 H(+) (MNXM1) + 2,3',4,6-tetrahydroxybenzophenone (MNXM3153) + O2 (MNXM735438) + NADPH (MNXM738702) = NADP(+) (MNXM5) + 1,3,5-trihydroxyxanthone (MNXM7964) + 2 H2O (WATER)
Mass and charge balanced.

The same reaction in each source database:
- ModelSEED: NADPH + O2 + 2 H+ + 2,3',4,6-Tetrahydroxybenzophenone = 2 H2O + NADP + 1,3,5-Trihydroxyxanthone

Names: RXN-7484.c

Source identifiers: ModelSEED rxn24300
MetaNetX MNXR197078
